EC 2.1.1.193: 16S rRNA (uracil(1498)-N(3))-methyltransferase

Other names: m(3)U(1498) specific methyltransferase
Class: Transferases (EC 2.-.-.-) > Transferring one-carbon groups (EC 2.1.-.-) > Methyltransferases (EC 2.1.1.-)
Reaction catalysed:
- uridine(1498) in 16S rRNA + S-adenosyl-L-methionine = N(3)-methyluridine(1498) in 16S rRNA + S-adenosyl-L-homocysteine + H(+)
Rhea reactions: uridine(1498) in 16S rRNA + S-adenosyl-L-methionine = N(3)-methyluridine(1498) in 16S rRNA + S-adenosyl-L-homocysteine + H(+) (RHEA:42920)
Comments:
- The enzyme specifically methylates uracil(1498) at N(3) in 16S rRNA.

Swiss-Prot proteins (21 in 20 organisms):
- Aquifex aeolicus (strain VF5): rsmE (O66552)
- Bacillus subtilis (strain 168): rsmE (P54461)
- Borreliella burgdorferi (strain ATCC 35210 / DSM 4680 / CIP 102532 / B31) (Borrelia burgdorferi): rsmE1 (O51089), rsmE2 (O51333)
- Buchnera aphidicola subsp. Acyrthosiphon pisum (strain APS) (Acyrthosiphon pisum symbiotic bacterium): rsmE (P57488)
- Buchnera aphidicola subsp. Schizaphis graminum (strain Sg): rsmE (Q8K9E4)
- Dickeya dadantii (strain 3937) (Erwinia chrysanthemi (strain 3937)): rsmE (P37995)
- Escherichia coli (strain K12): rsmE (P0AGL7)
- Escherichia coli O6:H1 (strain CFT073 / ATCC 700928 / UPEC): rsmE (P0AGL8)
- Haemophilus influenzae (strain ATCC 51907 / DSM 11121 / KW20 / Rd): rsmE (P44627)
- Helicobacter pylori (strain ATCC 700392 / 26695) (Campylobacter pylori): rsmE (O25138)
- Helicobacter pylori (strain J99 / ATCC 700824) (Campylobacter pylori J99): rsmE (Q9ZKD2)
- Mesomycoplasma hyopneumoniae (strain 232) (Mycoplasma hyopneumoniae): rsmE (O50188)
- Mycobacterium bovis (strain ATCC BAA-935 / AF2122/97): rsmE (P67203)
- Mycobacterium tuberculosis (strain ATCC 25618 / H37Rv): rsmE (P9WGX1)
- Mycobacterium tuberculosis (strain CDC 1551 / Oshkosh): rsmE (P9WGX0)
- Rickettsia conorii (strain ATCC VR-613 / Malish 7): rsmE (Q92J59)
- Rickettsia prowazekii (strain Madrid E): rsmE (Q9ZDZ5)
- Shigella flexneri: rsmE (P0AGL9)
- Synechocystis sp. (strain ATCC 27184 / PCC 6803 / Kazusa): rsmE (P72667)
- Treponema pallidum (strain DSM 117211 / Nichols): rsmE (O83075)
